Polypeptide chain elongation in Helicobacter pylori (strain Shi470)

Class: Protein biosynthesis

Member: Elongation factor P, gene efp (HPSH_00890), UniProt B2US06
  Location: Cytoplasm
  Function: Involved in peptide bond synthesis. Stimulates efficient translation and peptide-bond synthesis on native or reconstituted 70S ribosomes in vitro. Probably functions indirectly by altering the affinity of the ribosome for aminoacyl-tRNA, thus increasing their reactivity as acceptors for peptidyl transferase.
  Evidence for the pathway: by sequence model
